# Virion - Ebolavirus, Lyssavirus and Morbillivirus - Homo sapiens (human)
KEGG pathway hsa03265
Organism: Homo sapiens (human) (Eukaryotes > Animals > Mammals > Primates)
Class: Genetic Information Processing > Information processing in viruses

Genes
* CLEC4M (10332): C-type lectin domain family 4 member M [K06563]
* CHRNA1 (1134): cholinergic receptor nicotinic alpha 1 subunit [K04803]
* FCGR2B (2213): Fc gamma receptor IIb [K12560]
* CD209 (30835): CD209 molecule [K06563]
* CD46 (4179): CD46 molecule [K04007]
* ASGR1 (432): asialoglycoprotein receptor 1 [K10063]
* NCAM1 (4684): neural cell adhesion molecule 1 [K06491]
* NCAM2 (4685): neural cell adhesion molecule 2 [K06491]
* NGFR (4804): nerve growth factor receptor [K02583]
* NPC1 (4864): NPC intracellular cholesterol transporter 1 [K12385]
* SLAMF1 (6504): signaling lymphocytic activation molecule family member 1 [K06536]
* NECTIN4 (81607): nectin cell adhesion molecule 4 [K06593]
